Exosomes secreted by FNDC5-BMMSCs protect myocardial infarction by anti-inflammation and macrophage polarization via NFKB signaling pathway and Nrf2/HO-1 axis
Exosomes secreted by FNDC5-BMMSCs protect myocardial infarction by anti-inflammation and macrophage polarization via NF-κB signaling pathway and Nrf2/HO-1 axis. Hongjuan Ning, et al. Stem Cell Res Ther. 2021;12:519. PMC8480009, F8

Mechanism of FNDC5-MSCs‐Exo improves myocardial injury. FNDC5-MSCs‐Exo reduces inflammation and promotes M2 macrophage polarization via down-regulating NF-κB signaling pathway and up-regulating Nrf2/HO-1 Axis

Automatic matches of the figure's words to Homo sapiens gene names (unchecked): ARG1
